MNXR207194: reaction in the MetaNetX namespace

Reaction: L-citrulline [side 1] + Na(+) [side 2] + L-phenylalanine [side 2] = L-citrulline [side 2] + Na(+) [side 1] + L-phenylalanine [side 1]
Mass and charge balanced. Transport between compartments.
Compounds:
- L-citrulline (MNXM1582139; vmhM:citr_L), C6H13N3O3, charge 0, SMILES NC(=O)NCCC[C@H]([NH3+])C(=O)[O-]
- Na(+) (MNXM27; chebi:29101), Na, charge 1, SMILES [Na+]
- L-phenylalanine (MNXM741664; chebi:58095), C9H11NO2, charge 0, SMILES [NH3+][C@@H](CC1=CC=CC=C1)C(=O)[O-]

The same reaction in each source database:
- VMH r1946: Sodium [extracellular] + L-citrulline [cytosol] + L-phenylalanine [extracellular] => Sodium [cytosol] + L-phenylalanine [cytosol] + L-citrulline [extracellular]
